pyrazole
Homo sapiens, Comparative Toxicogenomics Database, MeSH C031280

Pyrazole analog binds to protein:
- ESR1, ESR2 (PMID 17909483)

Pyrazole results in increased activity of protein:
- CYP2A6 (PMID 11038160)

Pyrazole results in increased expression of mRNA:
- CYP2A6 (PMID 11038160)

Pyrazole results in increased expression of protein:
- CYP2E1 (PMID 8074729)

Interactions in context:
- pyrazole promotes the reaction [triptolide results in decreased activity of CAT protein] (PMID 34758665)
- pyrazole promotes the reaction [triptolide results in increased activity of GPT protein] (PMID 34758665)
- pyrazole promotes the reaction [triptolide results in increased expression of IL6 mRNA] (PMID 34758665)
- pyrazole promotes the reaction [triptolide results in increased expression of IL6 protein] (PMID 34758665)
- pyrazole promotes the reaction [triptolide results in increased phosphorylation of RELA protein] (PMID 34758665)
- pyrazole promotes the reaction [triptolide results in increased expression of TNF mRNA] (PMID 34758665)
- pyrazole promotes the reaction [triptolide results in increased expression of TNF protein] (PMID 34758665)

Effects on cell and tissue processes:
- pyrazole promotes the reaction [[triptolide affects glutathione metabolic process] which results in decreased abundance of Glutathione], in Hepatocytes, Cell Line, Transformed (PMID 34758665)
- pyrazole promotes the reaction [triptolide results in increased L-aspartate:2-oxoglutarate aminotransferase activity], in Hepatocytes, Cell Line, Transformed (PMID 34758665)
- pyrazole promotes the reaction [[triptolide results in increased lipid oxidation] which results in increased abundance of Malondialdehyde], in Hepatocytes, Cell Line, Transformed (PMID 34758665)
- pyrazole promotes the reaction [[triptolide results in increased reactive oxygen species metabolic process] which results in increased abundance of Reactive Oxygen Species], in Hepatocytes, Cell Line, Transformed (PMID 34758665)
- pyrazole promotes the reaction [triptolide results in decreased superoxide dismutase activity], in Hepatocytes, Cell Line, Transformed (PMID 34758665)
